Smchd1: innate immunity interactions
Curated in InnateDB. Organism: Mus musculus.

Eed physically associates with ISmchd1 (physical association). coimmunoprecipitation, stem cell, embryo, PMID 24457600